EC 1.1.1.260: sulcatone reductase

Class: Oxidoreductases (EC 1.-.-.-) > Acting on the CH-OH group of donors (EC 1.1.-.-) > With NAD(+) or NADP(+) as acceptor (EC 1.1.1.-)
Reaction catalysed:
- sulcatol + NAD(+) = sulcatone + NADH + H(+)
Rhea reactions: sulcatol + NAD(+) = sulcatone + NADH + H(+) (RHEA:24484)
Comments:
- Studies on the effects of growth-stage and nutrient supply on the stereochemistry of sulcatone reduction in Clostridia pasteurianum, C. tyrobutyricum and Lactobacillus brevis suggest that there may be at least two sulcatone reductases with different stereospecificities.
